MNXR156408: Nicotinic acid transport

Reaction: 6-hydroxynicotinate (MNXM773) [side 1] = 6-hydroxynicotinate (MNXM773) [side 2]
Mass and charge balanced. Transport between compartments.
Compounds:
- 6-hydroxynicotinate (MNXM773; chebi:57664), C6H4NO3, charge -1, SMILES O=C([O-])C1=CC=C(O)N=C1

The same reaction in each source database:
- BiGG 6HNACtex (Nicotinic acid transport): 6-Hydroxynicotinate [periplasm] = 6-Hydroxynicotinate [extracellular]
- BiGG EX_6hnac_e (6 Hydroxynicotinate exchange): 6-Hydroxynicotinate [model boundary] = 6-Hydroxynicotinate [extracellular]
